ZDS2 (SGD:S000004577)
GO-CAM causal activity model. Organism: Saccharomyces cerevisiae S288C.

Annotated activities:
- ZDS2 acts in establishment of cell polarity [genetic interaction: PMID 8816439]
- ZDS2 acts in regulation of protein localization [genetic interaction: PMID 18762578]
- ZDS2 has no recorded molecular function [no data found: GO_REF:0000015]
- ZDS2 acts in positive regulation of G2/M transition of mitotic cell cycle [mutant phenotype: PMID 21536748]
- ZDS2 acts in rDNA heterochromatin formation [mutant phenotype: PMID 10662670]
Other statements:
- ZDS2 (located in cellular bud neck) [direct assay: PMID 21536748]
- ZDS2 (located in cellular bud tip) [direct assay: PMID 20980617]
- ZDS2 (located in cytoplasm) [direct assay: PMID 21536748]